MNXR163670: reaction in the MetaNetX namespace

Reaction: picrocrocin (MNXM732443) = safranal (MNXM81368)
Not balanced or not checked.
Compounds:
- picrocrocin (MNXM732443; chebi:53168), C16H26O7, charge 0, SMILES CC1=C(C=O)C(C)(C)C[C@H](O[C@@H]2O[C@H](CO)[C@@H](O)[C@H](O)[C@H]2O)C1
- safranal (MNXM81368; chebi:53169), C10H14O, charge 0, SMILES CC1=C(C=O)C(C)(C)CC=C1

The same reaction in each source database:
- KEGG R12137: Picrocrocin <=> Safranal
